Target: H2AZ1
Organism: Homo sapiens
Identifier: P0C0S5
Protein name: Histone H2A.Z

Regulation collected from pathway and interaction resources:
1. KAT5 (Histone acetyltransferase KAT5) activates H2AZ1 [HINT, SPIKE; PMID 33961781, 35271311, 10096020]
2. RNF2 (E3 ubiquitin-protein ligase RING2) inhibits H2AZ1 [SPIKE; PMID 15386022, 17636032]
3. RNF8 (E3 ubiquitin-protein ligase RNF8) activates H2AZ1 [SPIKE; PMID 18001824, 19797077]
4. ACTA1+ACTL6A+ALKBH3+BRD2+BRD8+DMAP1+EP400+EPC1+ING3+KAT5+MORF4L1+MRGBP+RUVBL1+RUVBL2+TRRAP+VPS72+YEATS4 complex activates H2AZ1 [SPIKE; PMID 16904321]
5. BCOR+KDM2B+PCGF1+RING1+RNF2 complex acts on H2AZ1 [SPIKE; PMID 20068231]
6. BMI1+PHC2+RING1+RNF2 complex acts on H2AZ1 [SPIKE; PMID 16751658]
7. BRCC3 (Lys-63-specific deubiquitinase BRCC36) inhibits H2AZ1 [SPIKE; PMID 19202061]
8. CUL4A+DDB1+DDB2+RBX1 complex activates H2AZ1 [SPIKE; PMID 19440044]
9. CUL4A+DDB1+RBX1 complex activates H2AZ1 [SPIKE; PMID 16940174]
10. DZIP3 (E3 ubiquitin-protein ligase DZIP3) inhibits (majority of sources) or activates H2AZ1 [SIGNOR, SPIKE; PMID 18206970]
11. EP300 (Histone acetyltransferase p300) activates H2AZ1 [SPIKE; PMID 19056256]
12. HDAC2 (Histone deacetylase 2) inhibits H2AZ1 [SPIKE; PMID 18675384]
13. MYSM1 (Deubiquitinase MYSM1) activates (majority of sources) or inhibits H2AZ1 [SPIKE; PMID 17707232]
14. PARP1 (Poly [ADP-ribose] polymerase 1) activates H2AZ1 [SPIKE; PMID 1429884]
15. PRMT5 (Protein arginine N-methyltransferase 5) inhibits H2AZ1 [SPIKE; PMID 18992153]
16. RING1 (E3 ubiquitin-protein ligase RING1) inhibits H2AZ1 [SPIKE; PMID 15386022]
17. RNF8+UBE2N complex activates H2AZ1 [SPIKE; PMID 19797077]
18. RPS6KA5 (Ribosomal protein S6 kinase alpha-5) inhibits H2AZ1 [SPIKE; PMID 15010469]
19. SLBP (Histone RNA hairpin-binding protein) activates H2AZ1 [SIGNOR; PMID 19155325]
20. USP16 (Ubiquitin carboxyl-terminal hydrolase 16) activates H2AZ1 [SPIKE; PMID 19615732]
21. USP22 (Ubiquitin carboxyl-terminal hydrolase 22) activates H2AZ1 [SPIKE; PMID 18469533]
22. USP3 (Ubiquitin carboxyl-terminal hydrolase 3) activates (majority of sources) or inhibits H2AZ1 [SPIKE; PMID 19342239]
23. Signalling regulators without a cited paper, each activates H2AZ1: MYB [Wang]
24. MYC (Myc proto-oncogene protein) induces transcription of H2AZ1 [ExTRI, HTRI, HTRIdb, RegNetwork, TFactS, TRED, DoRothEA confidence A; PMID 11085504, 12695333, 18414489, 22055461]
25. AR (Androgen receptor) regulates transcription of H2AZ1 [HTRIdb; PMID 20610535]
26. SP1 (Transcription factor Sp1) induces transcription of H2AZ1 [HTRI, HTRIdb, DoRothEA confidence D; PMID 7880446]
27. Transcription factors without a cited paper, each regulates transcription of H2AZ1: E2F4 [PAZAR, ReMap, RegNetwork, TRED, DoRothEA confidence A]
28. Monoubiquitination at Lys121 by DZIP3 [SIGNOR; PMID 18206970]
29. Binding partners, no direction known: ACTR6 [HINT, IntAct; PMID 20473270, 33961781]; H2AZ1 [HINT, HPRD; PMID 11101893, 24311584, 26974126, 27358293, 30053102, 31186139, 35271311, 37536340, 37595555, 38052811]; H4C6 [BioGRID, HINT; PMID 22493515, 24311584, 27358293, 30053102, 31186139, 35271311, 38052811]; INCENP [HPRD, Lit-BM-17, SPIKE; PMID 12660166]; MAGEC1 [HPRD, SPIKE; PMID 17137291, 17145710]; ZNHIT1 [HINT, IntAct; PMID 20473270, 33961781, 35271311]

Intercellular roles and location: ecm, intracellular